14 reactions in ModelSEED biochemistry, ordered through shared intermediates.

1. pentahomomethionine,NADPH:oxygen oxidoreductase (N-hydroxylating, decarboxylating) (rxn14237): 2 NADPH + 2 O2 + 2 H+ + Pentahomomethionine => 3 H2O + 2 NADP + CO2 + 8-Methylthiooctanaldoxime. EC 1.14.13.-
2. unnamed reaction (rxn46836): O2 + 8-Methylthiooctanaldoxime + Reduced flavin <=> H2O + H+ + Flavin + 8-methylthiooctanonitrile oxide
3. RXN-11418.c (rxn21804): NADPH + H+ + 8-methylthiooctanonitrile oxide => H2O + NADP + 8-Methylthiooctanaldoxime
4. unnamed reaction (rxn48259): 2 O2 + Pentahomomethionine + 2 Reduced flavin <=> 3 H2O + CO2 + 2 H+ + 2 Flavin + 8-Methylthiooctanaldoxime
5. RXN-11426.c (rxn21815): GSH + 8-methylthiooctanonitrile oxide => H2O + 8-methylthiooctylhydroximoyl-glutathione
6. RXN-11434.c (rxn21823): H2O + 8-methylthiooctylhydroximoyl-glutathione <=> L-Glutamate + 8-methylthiooctylhydroximoyl-cysteinylglycine. EC 3.4.19.16; dG'0 -3.6 +/- 0.7 kcal/mol (eQuilibrator)
7. RXN-11442.c (rxn21832): H2O + 8-methylthiooctylhydroximoyl-cysteinylglycine <=> H+ + L-Serylglycine + 8-methylthiooctylhydroximate
8. RXNQT-4327.c (rxn27052): 8-methylthiooctylhydroximate + UDP-GLUCOSE => UDP + 7-methylthioheptyldesulfoglucosinolate. EC 2.4.1.195
9. RXNQT-4332.c (rxn27058): 3-phosphoadenylylsulfate + 7-methylthioheptyldesulfoglucosinolate <=> Adenosine 3-5-bisphosphate + H+ + 7-Methylthioheptyl glucosinolate. EC 2.8.2.-, 2.8.2.38
10. RXNQT-4337.c (rxn27063): 7-Methylthioheptyl glucosinolate <=> 7-methylsulfinylheptyl glucosinolate
11. RXNQT-4322.c (rxn27044): H2O + S-8-methylthiooctylhydroximoyl-L-cysteine => NH3 + Pyruvate + H+ + 8-methylthiooctylhydroximate. EC 4.4.1.-
12. RXNQT-4327.c.metaexp.CPD-12575 (rxn37542): UDP-glucose + 8-methylthiooctylhydroximate => UDP + 7-methylthioheptyldesulfoglucosinolate. EC 2.4.1.195
13. unnamed reaction (rxn42226): NADPH + O2 + H+ + 7-Methylthioheptyl glucosinolate => H2O + NADP + 7-methylsulfinylheptyl glucosinolate
14. unnamed reaction (rxn47990): H2O + 8-methylthiooctylhydroximoyl-cysteinylglycine <=> Glycine + S-8-methylthiooctylhydroximoyl-L-cysteine. dG'0 -2.4 +/- 0.6 kcal/mol (eQuilibrator)

Name of this MetaCyc pathway: glucosinolate biosynthesis from pentahomomethionine
Classes: Glucosinolate Biosynthesis; Nitrogen-Containing Glucoside Biosynthesis; Nitrogen-Containing Secondary Compound Biosynthesis; Secondary Metabolite Biosynthesis